Reaction: glucosyl-(heptosyl)2-Kdo2-lipid A + ATP = glucosyl-(heptosyl)2-Kdo2-lipid A-phosphate + H(+) + ADP
Mass and charge balanced.
Compounds:
- glucosyl-(heptosyl)2-Kdo2-lipid A (MNXM1371608; metacycM:CPD0-932), C130H230N2O56P2, charge -6, SMILES CCCCCCCCCCCCCC(=O)O[C@H](CCCCCCCCCCC)CC(=O)O[C@@H]1[C@@H](NC(=O)C[C@@H](CCCCCCCCCCC)OC(=O)CCCCCCCCCCC)[C@H](OC[C@H]2O[C@H](OP(=O)([O-])[O-])[C@H](NC(=O)C[C@H](O)CCCCCCCCCCC)[C@@H](OC(=O)C[C@H](O)CCCCCCCCCCC)[C@@H]2O)O[C@H](CO[C@]2(C(=O)[O-])C[C@@H](O[C@]3(C(=O)[O-])C[C@@H](O)[C@@H](O)[C@@H]([C@H](O)CO)O3)[C@@H](O[C@H]3O[C@H]([C@@H](O)CO)[C@@H](O)[C@H](O[C@H]4O[C@H]([C@H](O)CO)[C@@H](O)[C@H](O[C@H]5O[C@H](CO)[C@@H](O)[C@H](O)[C@H]5O)[C@@H]4O)[C@@H]3O)[C@@H]([C@H](O)CO)O2)[C@H]1OP(=O)([O-])[O-]
- ATP (MNXM3; chebi:30616), C10H12N5O13P3, charge -4, SMILES NC1=NC=NC2=C1N=CN2[C@@H]1O[C@H](COP(=O)([O-])OP(=O)([O-])OP(=O)([O-])[O-])[C@@H](O)[C@H]1O
- glucosyl-(heptosyl)2-Kdo2-lipid A-phosphate (MNXM1372556; metacycM:CPD0-933), C130H229N2O59P3, charge -8, SMILES CCCCCCCCCCCCCC(=O)O[C@H](CCCCCCCCCCC)CC(=O)O[C@@H]1[C@@H](NC(=O)C[C@@H](CCCCCCCCCCC)OC(=O)CCCCCCCCCCC)[C@H](OC[C@H]2O[C@H](OP(=O)([O-])[O-])[C@H](NC(=O)C[C@H](O)CCCCCCCCCCC)[C@@H](OC(=O)C[C@H](O)CCCCCCCCCCC)[C@@H]2O)O[C@H](CO[C@]2(C(=O)[O-])C[C@@H](O[C@]3(C(=O)[O-])C[C@@H](O)[C@@H](O)[C@@H]([C@H](O)CO)O3)[C@@H](O[C@H]3O[C@H]([C@@H](O)CO)[C@@H](OP(=O)([O-])[O-])[C@H](O[C@H]4O[C@H]([C@H](O)CO)[C@@H](O)[C@H](O[C@H]5O[C@H](CO)[C@@H](O)[C@H](O)[C@H]5O)[C@@H]4O)[C@@H]3O)[C@@H]([C@H](O)CO)O2)[C@H]1OP(=O)([O-])[O-]
- H(+) (MNXM1; mnx:PROTON), H, charge 1, SMILES [H+]
- ADP (MNXM40333; chebi:456216), C10H12N5O10P2, charge -3, SMILES NC1=NC=NC2=C1N=CN2[C@@H]1O[C@H](COP(=O)([O-])OP(=O)([O-])[O-])[C@@H](O)[C@H]1O

The same reaction in each source database:
- MetaCyc: glucosyl-(heptosyl)2-Kdo2-lipid A + ATP => H+ + glucosyl-(heptosyl)2-Kdo2-lipid A-phosphate + ADP

Names: lipopolysaccharide core heptose(I) kinase
EC numbers: 2.7.1.235 (lipopolysaccharide core heptose(I) kinase)
Source identifiers: MetaCyc RXN0-5121
MetaNetX MNXR197544
